Reaction: UDP (MNXM1102128) + H(+) (MNXM1) + 4-O-(beta-D-glucosyl)-trans-sinapate (MNXM33001) = UDP-alpha-D-glucose (MNXM1364019) + (E)-sinapate (MNXM726760)
Mass and charge balanced.

The same reaction in each source database:
- KEGG: UDP-glucose + Sinapate <=> UDP + 4-O-beta-D-Glucosyl-sinapate
- Rhea: (E)-sinapate + UDP-alpha-D-glucose = 4-O-(beta-D-glucosyl)-trans-sinapate + UDP + H(+)
- ModelSEED: UDP-glucose + Sinapate = UDP + 4-O-beta-D-Glucosyl-sinapate
- ModelSEED: UDP-glucose + Sinapate = UDP + 1-Sinapoyl-D-glucose

Names: UDPglucose:sinapate 4-O-beta-D-glucosyltransferase; R08533; hydroxycinnamate 4-beta-glucosyltransferase
EC numbers: 2.4.1.126 (hydroxycinnamate 4-beta-glucosyltransferase)
Source identifiers: KEGG R08533, Rhea 57456, ModelSEED rxn12174, ModelSEED rxn39908
MetaNetX MNXR152532
